Reaction: succinyl-CoA (MNXM1104774) = (S)-methylmalonyl-CoA (MNXM1107904)
Mass and charge balanced.

The same reaction in each source database:
- BiGG: (S)-Methylmalonyl-CoA = Succinyl-CoA

Names: Methylmalonyl-CoA mutase

Source identifiers: BiGG MMM
MetaNetX MNXR188433
